Relations of Homo sapiens WDR5 in Comparative Toxicogenomics Database, through Pathway Commons
Pathway Commons computed the links between genes from records about chemicals. Many just mean that two genes share a chemical or a treatment in the cited papers.

WDR5 controls expression of ESR2 [PMID 33022573].
WDR5 has its expression controlled by FGF2 [PMID 37664457]; GPER1 [PMID 33022573]; PIK3CA [PMID 20453058].
WDR5 has its state changed by AQP7 [PMID 11972053, 32406909]; AQP9 [PMID 11972053, 19341753, 32406909]; AS3MT [PMID 28537708, 32406909]; CTSL [PMID 23968587, 32406909]; GSTO1 [PMID 16930657, 32406909]; PNP [PMID 12928150, 19248796, 32406909]; SLCO1B1 [PMID 16479312, 32406909].
WDR5 is affected by 17beta-estradiol [PMID 22574217]; 2,2',4,4'-Tetrabromodiphenyl ether [PMID 31675489]; 2,4-dibromophenyl 2,4,6-tribromophenyl ether [PMID 31675489]; 2-methylcholine [PMID 21179406]; 3,3',5,5'-tetrabromobisphenol A [PMID 31675489]; 4,4'-sulfonyldiphenol [PMID 31945527]; 4-octylphenol [PMID 20056579]; Arsenic [PMID 25304211]; N(alpha)-methyl-L-tryptophan [PMID 31054353]; Nonylphenol [PMID 20056579]; all-trans-retinoic acid [PMID 17185360, 17428788, 17761849, 17851529, 24174538, 25913784 and 1 more]; arsenite(3-) [PMID 23974009, 32406909]; bisphenol A [PMID 25181051, 26364221, 29275510, 33022573, 33376534]; decabromodiphenyl ether [PMID 31675489]; deoxynivalenol [PMID 19438726]; dicrotophos [PMID 28302478]; doxorubicin [PMID 29803840]; gadodiamide [PMID 20959327]; hydrogen peroxide [PMID 18951874]; ivermectin [PMID 32959892]; nickel atom [PMID 24768652, 25583101]; phenobarbital [PMID 19159669]; sodium arsenite [PMID 34032870]; valproic acid [PMID 23179753, 25979313].
WDR5 is in a complex with ESR2; G3BP1; TET2.